VAMP7 (vesicle-associated membrane protein 7)
Signalling relations curated in SPIKE. Organism: Homo sapiens.

Downstream: VAMP7 activates (+) the regulation of the regulation of Autolysosome by Amphisome by Lysosome, acting on Lysosome [Fader 2009, PMID 19781582]
Interacts with: PHLDA3 (Y2H) [PMID 17145710, 17353931]; AGFG1 (Y2H) [PMID 18775314]